SamR regulon
Stenotrophomonas maltophilia K279a, RegPrecise 3

Biological process: Methionine metabolism
Effector: S-adenosylmethionine
Regulator family: ArsR
Regulator locus tag: Smlt3175
Regulog: SamR - Xanthomonadales
Regulator type: Transcription factor
Regulation mode: repressor
Size: 8 genes in 4 operons
Method: comparative genomics reconstruction; positions are relative to the first gene's start codon

Regulated operons:
- metX2-metB-hom. Site: ATCGCTTTATCCGCATGAAGGGAT at -252 (score 6.2). Genes: metX2 (Smlt3635): Homoserine O-acetyltransferase (EC 2.3.1.31); metB (Smlt3634): Cystathionine gamma-synthase (EC 2.5.1.48); hom (Smlt3633): Homoserine dehydrogenase (EC 1.1.1.3).
- metF2. Site: AAGCATCCATCTTGATGAAGAGAT at -58 (score 4.8). Genes: metF2 (Smlt0767): 5,10-methylenetetrahydrofolate reductase (EC 1.5.1.20).
- metK. Site: ATCTTTCCATCCGAATCAAGGGAT at -34 (score 6.5). Genes: metK (Smlt0780): S-adenosylmethionine synthetase (EC 2.5.1.6).
- samR-metH2-metH1. Site: ATCTCTATATCGCGATAGGTAGAT at -28 (score 6). Genes: samR (Smlt3175): Transcriptional regulator of methionine metabolism, ArsR family; metH2 (Smlt3176): 5-methyltetrahydrofolate--homocysteine methyltransferase (EC 2.1.1.13); metH1 (Smlt3177): 5-methyltetrahydrofolate--homocysteine methyltransferase (EC 2.1.1.13).
